Schematic of the major pathways of serine metabolism in a mammalian liver
Phosphoglycerate Dehydrogenase: Potential Therapeutic Target and Putative Metabolic Oncogene. Cheryl K. Zogg. J Oncol. 2014;2014:524101. PMC4276281, F2

Schematic of the major pathways of serine metabolism in a mammalian liver. Shown in red, phosphoglycerate dehydrogenase, the first enzyme branching from glycolysis in a three-step serine biosynthetic pathway uses NAD+ as a cofactor to oxidize 3-phosphoglycerate into phosphohydroxypyruvate. The product is then subsequently converted into phosphoserine via transamination by phosphoserine aminotransferase and, ultimately, to serine via phosphate ester hydrolysis and the enzyme phosphoserine phosphatase. Classic work by Snell [] suggests preferential upregulation of the serine hydroxymethyltransferase branch, leading to nucleic acid synthesis coupled with downregulation of the serine dehydratase and serine aminotransferase branches in some subsets of cancer cells, adapted from Snell [].

Possible Homo sapiens genes, matched automatically to the figure's text: PHGDH, PSAT1, PSPH
Possible Mus musculus genes, matched automatically to the figure's text: Phgdh, Psat1, Psph, thf
